OptFlux repository model iAK692: L-Valine exchange
Organism: an organism that the file does not name
2 reactions.

reaction | equation | compartment | EC | gene rule | PMID
L-valine transport via diffusion (extracellular to periplasm) | L-valine [cytosol] <=> L-valine [extra_organism] | several | - | - | - Closed in the default model.
Boundary reactions, extra_organism, closed by default: L-valine.